Curated chemical-gene interactions, Comparative Toxicogenomics Database
Organism: Canis lupus familiaris

The compound results in decreased activity of protein:
- ABCB1 (PMID 19754906)
- CYP3A12 (PMID 15677349)

The compound results in decreased expression of mRNA:
- ABCB1 (PMID 22620706)

Interactions in context:
- [the compound results in decreased activity of ABCB1 protein] which results in decreased transport of Technetium Tc 99m Sestamibi (PMID 19754906)
- the compound inhibits the reaction [CYP3A12 protein results in increased hydroxylation of Diazepam] (PMID 15677349)

Effects on cell and tissue processes:
- the compound results in decreased cellular metabolic process, in Hepatocytes, Cells, Cultured (PMID 31066974)
- the compound results in decreased glycosphingolipid biosynthetic process, in Madin Darby Canine Kidney Cells (PMID 14662772)
- [the compound results in decreased glycosphingolipid biosynthetic process] which results in decreased abundance of globotriaosylceramide, in Madin Darby Canine Kidney Cells (PMID 14662772)
- [the compound results in decreased glycosphingolipid biosynthetic process] which results in decreased abundance of Glucosylceramides, in Madin Darby Canine Kidney Cells (PMID 14662772)
- [the compound results in decreased glycosphingolipid biosynthetic process] which results in decreased abundance of Lactosylceramides, in Madin Darby Canine Kidney Cells (PMID 14662772)
- the compound inhibits the reaction [Shiga Toxin 1 results in increased positive regulation of cell death], in Madin Darby Canine Kidney Cells (PMID 14662772)

Compound: Ketoconazole (MeSH D007654)
